EC 3.2.1.189: dioscin glycosidase (diosgenin-forming) (BRENDA)
Reaction: 3-O-[alpha-L-Rha-(1->4)-[alpha-L-Rha-(1->2)]-beta-D-Glc]diosgenin + 3 H2O = D-glucose + 2 L-rhamnose + diosgenin
Class: Hydrolases > Glycosylases > Glycosidases, i.e. enzymes that hydrolyse O- and S-glycosyl compounds
Synonyms: dioscin glycosidase (aglycone-forming)

Protein in Fusarium proliferatum: studied in [Li 2016]
Natural substrates and products in Fusarium proliferatum: strain WX12 has ability to hydrolyze dioscin, trillin and polyphyllin VII into diosgenin as the final product. But it is inactive toward the terminal rhamnosyl, glucosyl and galactosyl of ginsenoside Re and saikosaponin A [Li 2016]
Substrates and products in Fusarium proliferatum: 3-O-[alpha-L-Ara-(1->4)-[alpha-L-Rha-(1->2)]-beta-D-Glc]diosgenin + H2O -> D-glucose + L-rhamnose + L-arabinose + diosgenin (i.e. sinodiosgenin or trillin) [Li 2016]; 3-O-[alpha-L-Rha-(1->4)-[alpha-L-Rha-(1->2)]-beta-D-Glc]diosgenin + 3 H2O -> D-glucose + 2 L-rhamnose + diosgenin [Li 2016]; enzyme GiGly shows high substrate specificity for multi-3-O-glycosides of spirostanol saponins such as dioscin, trillin and polyphyllin VII, and is inactive toward substrates with terminal groups of rhamnosyl, glucosyl, galactosyl of ginsenoside Re and saikosaponin A. It can only hydrolyze glycosidic bonds at the C-3 position on steroidal saponins, which have similar structure with dioscin, and can be transformed into diosgenin. Substrate specificity, overview. GiGly is able tohydrolyze the terminal alpha-1,2-linked rhamnosyl residues, alpha-1,4-linked rhamnosyl residues, alpha-1,4-linked arabinosyl residues and beta-D-glucosyl residues at C-3 position.. The hydrolyzed substrates of GiGly have a double bond between carbons 5 and 6 position. By contrast, the non-substrates lack the said double bond and have substituents at carbon 4 position [Li 2016]; polyphyllin VII + 4 H2O -> 3 L-rhamnose + D-glucose + (22zeta,25R)-9zeta-spirost-5-en-3beta,17-diol [Li 2016]
Metals and ions in Fusarium proliferatum: K+ (slightly activating) [Li 2016]; Mg2+ (slightly activating) [Li 2016]; poor effects by Na+, Ca2+, Al3+, Ni2+, and Zn2+ [Li 2016]
Inhibitors (-) in Fusarium proliferatum: Cu2+ [Li 2016]; Fe2+ [Li 2016]; Fe3+ [Li 2016]; Mn2+ [Li 2016]
Specific activity in Fusarium proliferatum: purified native enzyme shows 37.6 U/ml activity [Li 2016]
Source tissue in Fusarium proliferatum: the optimum conditions are glucose 10 g/l, yeast 25 g/l, MgSO4 0.3 g/l, NaCl 1.16 g/l, KH2PO 42.72 g/l, pH 6.0, 30°C, resulting in 550 U/ml activity [Li 2016]
Subunits in Fusarium proliferatum: monomer (1 * 45000, SDS-PAGE) [Li 2016]; peptide mass fingerprinting, analysis through mass spectrometry and SDS-PAGE [Li 2016]
pH optimum in Fusarium proliferatum: 8 [Li 2016]
Temperature optimum in Fusarium proliferatum: 50 °C [Li 2016]
pH stability in Fusarium proliferatum: 7-8 (purified enzyme GiGly, stable at pH 5.0-8.0 retaining 80% activity at pH 7.0 after 12 h) [Li 2016]
Thermal stability in Fusarium proliferatum: 4 °C (purified native enzyme GiGly conserved more than 70% of the original activity after 10 h of incubation at 4°C) [Li 2016]
Purification in Fusarium proliferatum: native enzyme 8.51fold by ammonium sulfate fractionation, ultrafiltration, and anion exchange and hydrophobic interaction chromatography [Li 2016]
Names used in Fusarium proliferatum: GiGly [Li 2016]

Protein in Absidia sp. (in: Fungi): studied in [Fu 2010]
Natural substrates and products in Absidia sp. (in: Fungi): 3-O-[alpha-L-Rha-(1->4)-[alpha-L-Rha-(1->2)]-beta-D-Glc]diosgenin + 3 H2O -> D-glucopyranose + 2 L-rhamnopyranose + diosgenin [Fu 2010]
Substrates and products in Absidia sp. (in: Fungi): 3-O-[alpha-L-Ara-(1->4)-[alpha-L-Rha-(1->2)]-beta-D-Glc]diosgenin + 3 H2O -> D-glucopyranose + L-arabinose + L-rhamnopyranose + diosgenin [Fu 2010]; 3-O-[alpha-L-Rha-(1->4)-[alpha-L-Rha-(1->2)]-beta-D-Glc]diosgenin + 3 H2O -> D-glucopyranose + 2 L-rhamnopyranose + diosgenin (3-O-[alpha-L-Rha-(1->4)-[alpha-L-Rha-(1->2)]-beta-D-Glc]diosgenin is the the main dioscin in the rhizome of Dioscorea nipponica. The dioscin-glycosidase gradually hydrolyzes either the 3-O-alpha-L-(1->4)-Rha or the 3-O-alpha-L-(1->2)-Rha from dioscin into 3-O-alpha-L-Rha-(1->2)-beta-D-diosgenin or 3-O-alpha-L-Rha-(1->4)-beta-D-diosgenin, further rapidly hydrolyzes the other alpha-L-Rha into the main intermediate products of 3-O-beta-D-Glc-diosgenin, and subsequently hydrolyzes these intermediate product into aglycone as the final product) [Fu 2010]
Metals and ions in Absidia sp. (in: Fungi): activity of the dioscin-glycosidase is not affected by Na+, K+, and Mg2+ at 50 mM [Fu 2010]
Inhibitors (-) in Absidia sp. (in: Fungi): Ca2+ (10 mM, slight inhibition) [Fu 2010]; Cu2+ (10 mM, significant inhibition) [Fu 2010]; Hg2+ (10 mM, significant inhibition) [Fu 2010]
Specific activity in Absidia sp. (in: Fungi): 1.94 µmol/min/mg (40°C, pH 5.0) [Fu 2010]
Subunits in Absidia sp. (in: Fungi): x * 55000, SDS-PAGE [Fu 2010]
Molecular weight in Absidia sp. (in: Fungi): 55000 Da (SDS-PAGE) [Fu 2010]
pH optimum in Absidia sp. (in: Fungi): 5 [Fu 2010]
pH range in Absidia sp. (in: Fungi): 4-6 (pH 4.0: about 95% of maximal activity, pH 6.0: about 90% of maximal activity) [Fu 2010]
Temperature optimum in Absidia sp. (in: Fungi): 40 °C [Fu 2010]
Temperature range in Absidia sp. (in: Fungi): 20-50 °C (20°C: about 45% of maximal activity, 50°C: about 80% of maximal activity) [Fu 2010]
Names used in Absidia sp. (in: Fungi): dioscin glycosidase (aglycone-forming) [Fu 2010]

Protein in Fusarium proliferatum WX12: studied in [Li 2016]
Natural substrates and products in Fusarium proliferatum WX12: strain WX12 has ability to hydrolyze dioscin, trillin and polyphyllin VII into diosgenin as the final product. But it is inactive toward the terminal rhamnosyl, glucosyl and galactosyl of ginsenoside Re and saikosaponin A [Li 2016]
Substrates and products in Fusarium proliferatum WX12: 3-O-[alpha-L-Ara-(1->4)-[alpha-L-Rha-(1->2)]-beta-D-Glc]diosgenin + H2O -> D-glucose + L-rhamnose + L-arabinose + diosgenin (i.e. sinodiosgenin or trillin) [Li 2016]; 3-O-[alpha-L-Rha-(1->4)-[alpha-L-Rha-(1->2)]-beta-D-Glc]diosgenin + 3 H2O -> D-glucose + 2 L-rhamnose + diosgenin [Li 2016]; enzyme GiGly shows high substrate specificity for multi-3-O-glycosides of spirostanol saponins such as dioscin, trillin and polyphyllin VII, and is inactive toward substrates with terminal groups of rhamnosyl, glucosyl, galactosyl of ginsenoside Re and saikosaponin A. It can only hydrolyze glycosidic bonds at the C-3 position on steroidal saponins, which have similar structure with dioscin, and can be transformed into diosgenin. Substrate specificity, overview. GiGly is able tohydrolyze the terminal alpha-1,2-linked rhamnosyl residues, alpha-1,4-linked rhamnosyl residues, alpha-1,4-linked arabinosyl residues and beta-D-glucosyl residues at C-3 position.. The hydrolyzed substrates of GiGly have a double bond between carbons 5 and 6 position. By contrast, the non-substrates lack the said double bond and have substituents at carbon 4 position [Li 2016]; polyphyllin VII + 4 H2O -> 3 L-rhamnose + D-glucose + (22zeta,25R)-9zeta-spirost-5-en-3beta,17-diol [Li 2016]

Protein in Absidia sp. (in: Fungi) d38: studied in [Fu 2010]
Natural substrates and products in Absidia sp. (in: Fungi) d38: 3-O-[alpha-L-Rha-(1->4)-[alpha-L-Rha-(1->2)]-beta-D-Glc]diosgenin + 3 H2O -> D-glucopyranose + 2 L-rhamnopyranose + diosgenin [Fu 2010]
Substrates and products in Absidia sp. (in: Fungi) d38: 3-O-[alpha-L-Ara-(1->4)-[alpha-L-Rha-(1->2)]-beta-D-Glc]diosgenin + 3 H2O -> D-glucopyranose + L-arabinose + L-rhamnopyranose + diosgenin [Fu 2010]; 3-O-[alpha-L-Rha-(1->4)-[alpha-L-Rha-(1->2)]-beta-D-Glc]diosgenin + 3 H2O -> D-glucopyranose + 2 L-rhamnopyranose + diosgenin (3-O-[alpha-L-Rha-(1->4)-[alpha-L-Rha-(1->2)]-beta-D-Glc]diosgenin is the the main dioscin in the rhizome of Dioscorea nipponica. The dioscin-glycosidase gradually hydrolyzes either the 3-O-alpha-L-(1->4)-Rha or the 3-O-alpha-L-(1->2)-Rha from dioscin into 3-O-alpha-L-Rha-(1->2)-beta-D-diosgenin or 3-O-alpha-L-Rha-(1->4)-beta-D-diosgenin, further rapidly hydrolyzes the other alpha-L-Rha into the main intermediate products of 3-O-beta-D-Glc-diosgenin, and subsequently hydrolyzes these intermediate product into aglycone as the final product) [Fu 2010]

References:
[Fu 2010] Fu, Y.; Yu, H.; Tang, S.H.; Hu, X.; Wang, Y.; Liu, B.; Yu, C.; Jin, F. New dioscin-glycosidase hydrolyzing multi-glycosides of dioscin from Absidia strain (2010), J. Microbiol. Biotechnol., 20, 1011-1017.
[Li 2016] Li, H.; Wang, X.; Ma, Y.; Yang, N.; Zhang, X.; Xu, Z.; Shi, J. Purification and characterization of a glycosidase with hydrolyzing multi-3-O-glycosides of spirostanol saponin activity from Gibberella intermedia (2016), J. Mol. Catal. B, 128, 46-51 .